Organism: Mus musculus
Source: CORUM
Purification: coimmunoprecipitation;  pull down
Reference: PMID 7544435

Subunits (2):
- Csk (c-src tyrosine kinase): Tyrosine-protein kinase CSK 
- Khdrbs1 (KH domain containing, RNA binding, signal transduction associated 1): KH domain-containing, RNA-binding, signal transduction-associated protein 1

Complex: CSK-GAP-A.p62 complex
The interaction requires the SH2 domain of CSK. The authors differentiate between GAP-A.p62 and Sam68, but there is no other corresponding entry than Swiss:Q60749 in SWISS-DB.
Functions: signaling; plasma membrane; cytoskeleton
